diepoxybutane
Homo sapiens, Comparative Toxicogenomics Database, MeSH C007366

Diepoxybutane results in increased expression of mRNA:
- APAF1, BAK1, BAX, BBC3, BCL2, BCL2L11, BOK, CASP2, CASP8, CASP9, DIABLO, TANK (PMID 29792945)
- CCL4 (PMID 36775894)
- XCL1 (PMID 31953984)

Diepoxybutane results in increased phosphorylation of protein:
- MAPK1, MAPK3, TP53 (PMID 29405768)

Diepoxybutane results in increased expression of:
- BAK1, BAX (PMID 17693053)

Diepoxybutane results in increased activity of protein:
- CASP3, CASP9 (PMID 14998682)

Diepoxybutane results in increased mutagenesis of gene:
- HPRT1 (PMID 20853577)

Diepoxybutane results in increased cleavage of protein:
- PARP1 (PMID 14998682)

Diepoxybutane results in increased expression of protein:
- TP53 (PMID 14998682)

Interactions in context:
- ATM protein affects the reaction [diepoxybutane results in increased phosphorylation of TP53 protein] (PMID 20024960)
- ATM protein results in increased susceptibility to diepoxybutane (PMID 20024960)
- benzoylcarbonyl-aspartyl-glutamyl-valyl-aspartyl-fluoromethyl ketone inhibits the reaction [diepoxybutane results in increased activity of CASP3 protein] (PMID 14998682)
- benzyloxycarbonyl-leucyl-glutamyl-histidyl-aspartic acid fluoromethyl ketone inhibits the reaction [diepoxybutane results in increased activity of CASP9 protein] (PMID 14998682)
- TP53 protein affects the reaction [diepoxybutane results in increased expression of CCL4 mRNA] (PMID 36775894)
- CYP2E1 gene polymorphism affects the susceptibility to diepoxybutane (PMID 15036125)
- CYP2E1 gene polymorphism results in increased susceptibility to diepoxybutane (PMID 17078101)
- EPHX1 gene polymorphism affects the susceptibility to diepoxybutane (PMID 15036125)
- [Arsenic Trioxide results in decreased activity of FANCD2 protein] which results in increased susceptibility to diepoxybutane (PMID 25092648)
- [monomethylarsonic acid results in decreased activity of FANCD2 protein] which results in increased susceptibility to diepoxybutane (PMID 25092648)
- GSTT1 gene polymorphism affects the susceptibility to diepoxybutane (PMID 12694746, 15036125)
- GSTT1 gene polymorphism results in increased susceptibility to diepoxybutane (PMID 17078101)
- GSTT1 protein affects the metabolism of and results in increased activity of diepoxybutane (PMID 8565128)
- GSTT1 protein affects the susceptibility to diepoxybutane (PMID 33381973)
- GSTT1 protein promotes the reaction [diepoxybutane binds to Glutathione] (PMID 33381973)
- GSTT1 protein results in decreased activity of diepoxybutane (PMID 12694746)
- 2-(2-amino-3-methoxyphenyl)-4H-1-benzopyran-4-one inhibits the reaction [diepoxybutane results in increased phosphorylation of MAPK1 protein] (PMID 29405768)
- MAPK1 protein affects the reaction [diepoxybutane results in increased phosphorylation of TP53 protein] (PMID 29405768)
- 2-(2-amino-3-methoxyphenyl)-4H-1-benzopyran-4-one inhibits the reaction [diepoxybutane results in increased phosphorylation of MAPK3 protein] (PMID 29405768)
- MAPK3 protein affects the reaction [diepoxybutane results in increased phosphorylation of TP53 protein] (PMID 29405768)
- diepoxybutane inhibits the reaction [TP53 protein binds to MDM2 protein] (PMID 20024960)
- NAT2 gene polymorphism results in decreased susceptibility to diepoxybutane (PMID 17078101)
- [diepoxybutane binds to 2'-deoxyadenosine] which results in decreased activity of POLB protein (PMID 26098310)
- [diepoxybutane binds to 2'-deoxyadenosine] which results in decreased activity of POLI protein (PMID 26098310)
- POLN protein inhibits the reaction [[diepoxybutane binds to 2'-deoxyadenosine] which results in decreased activity of POLI protein] (PMID 26098310)
- [diepoxybutane binds to 2'-deoxyadenosine] which results in decreased activity of POLK protein (PMID 26098310)
- [diepoxybutane binds to 2'-deoxyadenosine] which results in decreased activity of POLN protein (PMID 26098310)
- 2-(2-amino-3-methoxyphenyl)-4H-1-benzopyran-4-one inhibits the reaction [diepoxybutane results in increased phosphorylation of TP53 protein] (PMID 29405768)
- diepoxybutane results in increased acetylation of and results in increased phosphorylation of TP53 protein (PMID 20024960)
- diepoxybutane results in increased expression of and results in increased stability of TP53 protein (PMID 20024960)
- TP53 protein affects the reaction [diepoxybutane results in increased expression of XCL1 mRNA] (PMID 31953984)

Effects on cell and tissue processes:
- 2-(2-amino-3-methoxyphenyl)-4H-1-benzopyran-4-one inhibits the reaction [diepoxybutane results in increased apoptotic process], in Lymphocytes, Cell Line (PMID 29405768)
- Acetylcysteine inhibits the reaction [diepoxybutane results in increased apoptotic process], in Lymphocytes, Cell Line (PMID 17693053)
- CCL4 protein affects the reaction [diepoxybutane results in increased apoptotic process], in B-Lymphocytes, Cell Line, Transformed (PMID 36775894)
- diepoxybutane results in increased apoptotic process, in Lymphocytes, Cell Line (PMID 17693053, 29405768)
- diepoxybutane results in increased apoptotic process, in B-Lymphocytes, Cell Line (PMID 31953984)
- diepoxybutane results in increased apoptotic process, in B-Lymphocytes, Cell Line, Transformed (PMID 36775894)
- [[GSTT1 protein affects response to chemical] which affects the susceptibility to diepoxybutane] which affects apoptotic process, in B-Lymphocytes, Cell Line (PMID 33381973)
- [GSTT1 protein affects the susceptibility to diepoxybutane] which affects apoptotic process, in B-Lymphocytes, Cell Line (PMID 33381973)
- XCL1 protein affects the reaction [diepoxybutane results in increased apoptotic process], in B-Lymphocytes, Cell Line (PMID 31953984)
- diepoxybutane results in increased cysteine-type endopeptidase activity involved in apoptotic process, in Lymphocytes, Cell Line (PMID 29405768)
- MAPK1 protein affects the reaction [diepoxybutane results in increased cysteine-type endopeptidase activity involved in apoptotic process], in Lymphocytes, Cell Line (PMID 29405768)
- MAPK3 protein affects the reaction [diepoxybutane results in increased cysteine-type endopeptidase activity involved in apoptotic process], in Lymphocytes, Cell Line (PMID 29405768)
- diepoxybutane results in increased DNA modification, in HL-60 Cells (PMID 29792945)
- diepoxybutane results in increased DNA modification, in B-Lymphocytes, Cell Line (PMID 33381973)
- [diepoxybutane binds to 2'-deoxyadenosine] inhibits the reaction [POLB protein results in increased DNA-templated DNA replication] (PMID 26098310)
- [diepoxybutane binds to 2'-deoxyadenosine] inhibits the reaction [POLI protein results in increased DNA-templated DNA replication] (PMID 26098310)
- [diepoxybutane binds to 2'-deoxyadenosine] inhibits the reaction [POLK protein results in increased DNA-templated DNA replication] (PMID 26098310)
- [diepoxybutane binds to 2'-deoxyadenosine] inhibits the reaction [POLN protein results in increased DNA-templated DNA replication] (PMID 26098310)
- diepoxybutane results in increased micronucleus organization, in B-Lymphocytes, Cell Line (PMID 33381973)
- diepoxybutane results in increased positive regulation of apoptotic process, in HL-60 Cells (PMID 29792945)
- diepoxybutane results in increased protein-DNA covalent cross-linking, in HL-60 Cells (PMID 29792945)
- [GSTT1 protein affects response to chemical] which affects the susceptibility to diepoxybutane, in B-Lymphocytes, Cell Line (PMID 33381973)
- diepoxybutane results in increased response to oxidative stress, in Lymphocytes, Cell Line (PMID 17693053)
